MNXR184753: sterol 22-desaturase

Reaction: brassicasterol (MNXM1370963) + Flavin (MNXM729101) + 2 H2O (WATER) = 24-epicampesterol (MNXM35629) + Reduced flavin (MNXM728242) + O2 (MNXM735438)
Not balanced or not checked.
Compounds:
- brassicasterol (MNXM1370963; chebi:3168), C28H46O, charge 0, SMILES CC(C)[C@@H](C)/C=C/[C@@H](C)[C@H]1CC[C@H]2[C@@H]3CC=C4C[C@@H](O)CC[C@]4(C)[C@H]3CC[C@]12C
- Flavin (MNXM729101; seedM:cpd11630), C12H9N4O2*, charge 0, SMILES [*]N1C2=CC(C)=C(C)C=C2N=C2C(=O)NC(=O)N=C21
- H2O (WATER; mnx:WATER), H2O, charge 0, SMILES [H]O[H]
- 24-epicampesterol (MNXM35629; chebi:19809), C28H48O, charge 0, SMILES CC(C)[C@@H](C)CC[C@@H](C)[C@H]1CC[C@H]2[C@@H]3CC=C4C[C@@H](O)CC[C@]4(C)[C@H]3CC[C@]12C
- Reduced flavin (MNXM728242; seedM:cpd21035), C12H11N4O2*, charge 0, SMILES [*]N1C2=CC(C)=C(C)C=C2NC2C(=O)NC(=O)N=C21
- O2 (MNXM735438; chebi:15379), O2, charge 0, SMILES O=O
EC numbers: 1.14.19.41 (sterol 22-desaturase)

The same reaction in each source database:
- ModelSEED rxn42692: O2 + Reduced flavin + (24S)-methylcholest-5-en-3beta-ol = 2 H2O + H+ + Brassicasterol + Flavin
